Pathway figure: Magnetic resonance nanoprobe with STING activation character collaborates with platinum-based drug for enhanced tumor immunochemotherapy
Paper: A magnetic resonance nanoprobe with STING activation character collaborates with platinum-based drug for enhanced tumor immunochemotherapy. Jiali Li, et al. J Nanobiotechnology. 2021;19:415. PMC8666035, S1

Caption: An injectable gel system co-loaded with MnP@Lip nanoparticles and OXA for MR imaging and enhanced immunochemotherapy. MnP@Lip nanoparticles exert the MR imaging capability and can activate STING pathway in macrophage and DC. OXA can induce immunogenic cancer cell death and synergistically elicit the immune system with MnP@Lip nanoparticles to prevent tumor recurrence
